hispidol and hispidol 4'-O-β-D-glucoside biosynthesis

Organisms with evidence: Medicago truncatula
Source: MetaCyc

Reaction steps:
1. UDP-α-D-glucose + isoliquiritigenin => H+ + isoliquiritigenin 4'-glucoside + UDP (EC 2.4.1.-; RXN-8010)
   enzyme: isoliquiritigenin 4'-glucosyltransferase, gene not recorded (protein 6'-deoxychalcone 4'-glucosyltransferase); inhibited by p-hydroxymercuribenzoate, Cu2+, N-ethylmaleimide, Zn2+
2. isoliquiritigenin 4'-glucoside + 2 hydrogen peroxide => 2-[hydroperoxy-(4-glucosyl-hydroxyphenyl)methyl]-6-hydroxy-1-benzofuran-3-one + 2 H2O (EC 1.11.2.-; RXN-16232)
   enzyme: aurone synthase, gene not recorded
   enzyme: quinol vinyl ether peroxidase, gene not recorded
   enzyme: aurone synthase [Medicago truncatula], encoded by PRX1, PRX2, PRX3
3. 2-[hydroperoxy-(4-glucosyl-hydroxyphenyl)methyl]-6-hydroxy-1-benzofuran-3-one + a reduced unknown electron carrier => 6-hydroxy-2-[(4-glucosyl-hydroxyphenyl)methyl]-1-benzofuran-3-one + H2O + an oxidized unknown electron carrier (EC 1.11.2.-; RXN-16233)
   enzyme: aurone synthase, gene not recorded
   enzyme: aurone synthase [Medicago truncatula], encoded by PRX1, PRX2
4. 6-hydroxy-2-[(4-glucosyl-hydroxyphenyl)methyl]-1-benzofuran-3-one => hispidol-4'-O-β-D-glucoside + H2O (RXN-16234)
   no enzyme is linked to this step in the database
5. 2-[hydroperoxy-(4-glucosyl-hydroxyphenyl)methyl]-6-hydroxy-1-benzofuran-3-one + a reduced unknown electron carrier => 2-(6-oxo-1-oxaspiro[2.5]octa-4-glucosyl)-6-hydroxy-1-benzofuran-3-one + H2O + an oxidized unknown electron carrier (EC 1.11.2.-; RXN-16235)
   enzyme: quinol vinyl ether peroxidase, gene not recorded
   enzyme: quinol vinyl ether peroxidase [Medicago truncatula], encoded by PRX3
   follows step 2
6. 2-(6-oxo-1-oxaspiro[2.5]octa-4-glucosyl)-6-hydroxy-1-benzofuran-3-one + oxygen => 6-hydroxy-2-(4-glucosyl-phenoxymethylene)-benzofuran-3-one + hydrogen peroxide (RXN-16236)
   no enzyme is linked to this step in the database
7. isoliquiritigenin + 2 hydrogen peroxide => 2-[hydroperoxy(4-hydroxyphenyl)methyl]-6-hydroxy-1-benzofuran-3-one + 2 H2O (EC 1.11.2.-; RXN-11083)
   enzyme: quinol vinyl ether peroxidase, gene not recorded
   enzyme: aurone synthase, gene not recorded
   enzyme: aurone synthase [Medicago truncatula], encoded by PRX1, PRX2, PRX3
8. 2-[hydroperoxy(4-hydroxyphenyl)methyl]-6-hydroxy-1-benzofuran-3-one + a reduced unknown electron carrier => 6-hydroxy-2-[hydroxy-(4-hydroxyphenyl)methyl]-1-benzofuran-3-one + H2O + an oxidized unknown electron carrier (EC 1.11.2.-; RXN-11085)
   enzyme: aurone synthase, gene not recorded
   enzyme: aurone synthase [Medicago truncatula], encoded by PRX1, PRX2
9. 6-hydroxy-2-[hydroxy-(4-hydroxyphenyl)methyl]-1-benzofuran-3-one => hispidol + H2O (RXN-11087)
   no enzyme is linked to this step in the database
10. 2-[hydroperoxy(4-hydroxyphenyl)methyl]-6-hydroxy-1-benzofuran-3-one => 6-hydroxy-2-(6-oxo-1-oxaspiro[2.5]octa-4,7-dien-2-yl)-1-benzofuran-3-one + H2O (EC 1.11.2.-; RXN-11084)
   enzyme: quinol vinyl ether peroxidase, gene not recorded
   enzyme: quinol vinyl ether peroxidase [Medicago truncatula], encoded by PRX3
   follows step 7
11. 6-hydroxy-2-(6-oxo-1-oxaspiro[2.5]octa-4,7-dien-2-yl)-1-benzofuran-3-one => 6-hydroxy-2-(4-hydroxy-phenoxymethylene)-benzofuran-3-one (RXN-11086)
   no enzyme is linked to this step in the database

Genes (3): PRX1, PRX2, PRX3

Identifier: PWY-6401
Synonyms: hispidol and hispidol 4'-O-β-D-glucoside biosynthesis
Pathway class: Aurone Biosynthesis
Linked pathways: isoliquiritigenin -> aurone biosynthesis
Expected taxonomic range: Fabaceae
Expected taxonomic range: Fabaceae
References: PMID 19571306, 11073455, 11418122

Summary:
Aurones are a subclass of flavonoids derived from the phenylpropanoid biosynthesis pathway. In legumes the chalcone synthase forms 6-deoxy isoliquiritigenin as a diverging set of secondary metabolites. The molecule isoliquiritigenin is metabolized to (2S)-liquiritigenin via chalcone isomerase, a precursor molecule to a range of 5 deoxy flavone, flavonols and isoflavone. However, the route for aurone biosynthesis deviates from these other products as they are directly synthesized from isoliquiritigenin [PMID 19571306]. Aurones are implicated in flower pigmentation [PMID 11073455], [PMID 11418122], and in defense responses. For humans they are important as anticancer, anti-diabetic and antibacterial agents.

Hispidol was isolated from Soya hispida along with isoflavone and isoflavone glucosides [Frakas68]. Hispidol and its glucosides are elicited in response to yeast elicitor or methyl jasmonate (MeJa) treatments. Their role in plant defense and as antifungal agents has been demonstrated. Hispidol has been hypothesized as being formed as a result of spillover of precursor molecule isoliquiritigenin from the phenylpropanoid biosynthesis, thus balancing the upstream and downstream activities of the phenylpropanoid biosynthesis [PMID 19571306]. The peroxidase enzymes are implicated as the catalyzing agents for hispidol. However, the presence and accumulation of these enzymes in the roots where hispidol does not accumulate may indicate that the formation of hispidol may be only one of the functions of these enzymes [PMID 19571306].

The pathway depicted above is based on experimental findings with three peroxidases in Medicago truncatula, i.e. PRX1, PRX2 and PRX3 upregulated in response to treatment with yeast elicitor (YE). Metabolic profiling after induction with YE had shown the accumulation of hispidol and its corresponding 4-O-β-D-glucoside indicating a potential involvement of the three PRXs in the formation of those aurones [PMID 19571306]. In vitro assays with recombinant PRX1, PRX2 and PRX3 and the starting substrate isoliquiritigenin resulted, in dependence of experimental conditions, in the formation of either hispidol catalyzed by PRX1 and PRX2 or 6-hydroxy-2-(4-hydroxy-phenoxymethylene)-benzofuran-3-one when PRX3 was tested. The same result for the three PRXs was obtained when isoliquiritigenin 4'-glucoside was used as substrate, i.e. the formation of hispidol-4'-O-β-D-glucoside by PRX1 and 2 and the yield of 6-hydroxy-2-(4-glucosyl-phenoxymethylene)-benzofuran-3-one by PRX3.

Although the reactions and reaction products between starting substrates isoliquiritigenin and isoliquiritigenin 4'-glucoside and the respective final products hispidol and 6-hydroxy-2-(4-hydroxy-phenoxymethylene)-benzofuran-3-one are hypothetical the reaction sequence is supported by findings in other studies. The formation of hispidol from isoliquiritigenin in Cicer arietinum [Wilson76] and Glycine max [Wong66] including the identification of various intermediates was reported to be the result of the catalytic action of a dioxygenase which utilized hydrogen peroxide and oxygen to initiate the formation of intermediates which then were converted to the final product, i.e. hispidol via a non-enzymatic radical chain mechanism. In addition, the intermediate compounds 6-hydroxy-2-[hydroxy-(4-hydroxyphenyl)methyl]-1-benzofuran-3-one and 6-hydroxy-2-(6-oxo-1-oxaspiro[2.5]octa-4,7-dien-2-yl)-1-benzofuran-3-one of the above biosynthetic sequence had been previously identified in Glycine max as intermediates towards the formation of hispidol from isoliquiritigenin [Wong67].

The reaction mechanism of PRX1 and PRX2 in Medicago truncatula was proposed to involve the enzymatic formation of a specific neutral phenoxy radical [Altwicker67] from isoliquiritigenin that is further converted into hispidol by non-enzymatic steps of self-arrangements, intramolecular addition, cleavage and dehydration. However, the reaction sequence and the respective intermediates of the hispidol and hispidol 4'-O-β-D-glucoside biosynthesis remain to be elucidated. The obtained main product of the reaction(s), i.e. hispidol and hispidol-4'-O-β-D-glucoside by PRX1 and PRX2 in contrast to 6-hydroxy-2-(4-hydroxy-phenoxymethylene)-benzofuran-3-one and 6-hydroxy-2-(4-glucosyl-phenoxymethylene)-benzofuran-3-one formed by PRX3 has been explained by the varying optimal pH conditions for each enzyme which cause the diversion of the pathway at the potential common intermediate 2-[hydroperoxy(4-hydroxyphenyl)methyl]-6-hydroxy-1-benzofuran-3-one or its corresponding 4'-O-β-D-glucoside even though these reaction steps are propsed to be non-enzymatical. However, the products 6-hydroxy-2-(4-hydroxy-phenoxymethylene)-benzofuran-3-one and 6-hydroxy-2-(4-glucosyl-phenoxymethylene)-benzofuran-3-one have not been detected in Medicago and are therefore considered arteficial products of the in vitro reaction [Farag14].
